Automatic matches of the figure's words to Homo sapiens gene names (unchecked): RGS2, CXCL12, CXCR4, CD74, MIF, GZMB

Paper: PMC12462951
Pathway figure: Mechanisms of RegoNeo induing antitumor immunity in MSS‐CRLM
